Relations of Homo sapiens CANT1 in Comparative Toxicogenomics Database, through Pathway Commons
This database curates links between chemicals and genes. Its gene-to-gene pairs are inferred by rule, often only because both genes are linked to the same chemical, so the cited papers may not show a direct effect.

CANT1 has its expression controlled by INS [PMID 28628672].
CANT1 is affected by 2,3,7,8-tetrachlorodibenzodioxine [PMID 21570461, 22298810, 24680724]; 3-isobutyl-1-methyl-7H-xanthine [PMID 28628672]; Zinc deficiency [PMID 18593933]; acrolein [PMID 32699268]; alpha-pinene [PMID 32699268]; benzo[a]pyrene [PMID 27901495]; bisphenol A [PMID 28628672]; cisplatin [PMID 27392435]; coumestrol [PMID 19167446]; deguelin [PMID 33512557]; dexamethasone [PMID 28628672]; indometacin [PMID 28628672]; leflunomide [PMID 28988120]; ozone [PMID 32699268]; silicon dioxide [PMID 34973136]; sodium dodecyl sulfate [PMID 31734321]; urethane [PMID 28818685]; valproic acid [PMID 23179753, 29154799]; volatile organic compound [PMID 32699268]; zoledronic acid [PMID 20977926].